Pathway figure: Ang-II induced cardiac fibrosis mediated by periostin
Paper: Roles of Cyclic AMP Response Element Binding Activation in the ERK1/2 and p38 MAPK Signalling Pathway in Central Nervous System, Cardiovascular System, Osteoclast Differentiation and Mucin and Cytokine Production. Yasuhiko Koga, et al. Int J Mol Sci. 2019 Mar;20(6):1346. PMC6470985, Figure 1
Automatic matches of the figure's words to Homo sapiens gene names (unchecked): CREB3L2, CREB3L4, CREB3L3, CREM, ATF1, SMAD1, ATF2, CREB3L1, CREB5, DUSP8, SMAD2, MAPK3, MAPK1, CREB3, CREB1, HRAS, KRAS, NRAS, SMAD3, SMAD4, SMAD5, SMAD6, SMAD7, SMAD9, TGFB1, POSTN

Caption: Ang-II induced cardiac fibrosis mediated by periostin. Ang II activates TGF-β1 and Ras, thus inducing ERK1/2 and p38 MAPK phosphorylation, respectively. ERK1/2 stimulates Smad2/3, which is suppressed by Dusp8 and p38 MAPK induced cAMP response-element binding protein (CREB) activation then periostin, produced in local cardiac fibroblasts following cardiac fibrosis.
